zbbx (ZFIN:ZDB-GENE-061207-76)
Organism: Danio rerio
Type: Gene Ontology causal activity model

Annotated activities:
- zbbx acts causally upstream of or within cilium movement [mutant phenotype: PMID 25139857]
Other statements:
- zbbx (located in motile cilium) [direct assay: PMID 25139857]